Organism: Homo sapiens
Source: PhosphoSitePlus kinase-substrate dataset
Notation: residue and position, then seven residues on each side, with modifiable residues in lower case

Substrates (2):
- SMAD1 (SMAD family member 1): S465 HNPIssVs_______ (in vivo and in vitro); S462 GsPHNPIssVs____ (in vivo and in vitro); S463 sPHNPIssVs_____ (in vivo and in vitro)
- SMAD2 (SMAD family member 2): S467 sVRCssMs_______ (in vivo); S465 sPsVRCssMs_____ (in vivo); S464 GsPsVRCssMs____ (in vivo)

Kinase: BMPR1B (bone morphogenetic protein receptor type 1B)
